EC 1.14.20.8: (-)-deoxypodophyllotoxin synthase

Reaction catalysed:
- (-)-yatein + 2-oxoglutarate + O2 = (-)-deoxypodophyllotoxin + succinate + CO2 + H2O
Comments:
- The enzyme, characterized from the plant Sinopodophyllum hexandrum, is involved in the biosynthetic pathway of podophyllotoxin, a non-alkaloid toxin lignan whose derivatives are important anticancer drugs.
- It catalyzes the closure of the central six-membered ring in the aryltetralin scaffold.
- Formerly EC 1.14.11.50.
Class: Oxidoreductases (EC 1.-.-.-) > Acting on paired donors, with incorporation or reduction of molecular oxygen. The oxygen incorporated need not be derived from O2 (EC 1.14.-.-) > With 2-oxoglutarate as one donor, and the other dehydrogenated (EC 1.14.20.-)
Rhea reactions: (-)-yatein + 2-oxoglutarate + O2 = (-)-deoxypodophyllotoxin + succinate + CO2 + H2O (RHEA:48744)
Cofactors recorded on its proteins: Fe(2+) (1)
Pathways recorded on its proteins:
- Aromatic compound metabolism; phenylpropanoid biosynthesis (1)

Swiss-Prot proteins (1 in 1 organisms):
- Sinopodophyllum hexandrum (Himalayan may apple) (Podophyllum hexandrum): 2-ODD (A0A0N9HQ36)
